NME2: pathway-derived functional interactions
Reactome functional interaction network. Organism: Homo sapiens.

NME2 is acted on by [activation] GZMA.
NME2 is acted on by [expression control] MYC.
NME2 is functionally linked, without direction, to [same complex] ANP32A, APE1, HMGB2, NME1.